Pathway figure: Jun N-terminal kinase signaling pathway
Paper: JNKs, insulin resistance and inflammation: A possible link between NAFLD and coronary artery disease. Giovanni Tarantino, et al. World J Gastroenterol. 2011 Sep 7;17(33):3785-3794. PMC3181439, Figure 1
Candidate Homo sapiens genes, from OCR of the figure and alias matching: DAXX, TRAF2, GCK, CDC25A, AKT1, BAX, ATF2, APP, HSF1, STAT3, KLC1, DUSP19

Caption: Jun N-terminal kinase signaling pathway. ERK: Extracellular signal-regulated kinase; MAPK: Mitogen-activated protein kinase; MKK: MAPK kinase; MEKK: MAPK/ERK kinase kinase; MLK: Mixed lineage kinase; JNK: Jun N-terminal kinase; ASK: Apoptosis signal-regulating kinase; HSP: Heat shock protein; RSK: p90 ribosomal S6 kinase; HPK: Hematopoietic progenitor kinase; PPAR: Peroxisome proliferator-activated receptor; DLK: Dual leucine zipper-bearing kinase; RXR: Retinoid X receptor; ATF: Activating transcription factor; STAT: Signal transducers and activators of transcription; MADD: Mitogen-activated kinase activating death domain protein; TRAF: Tumor necrosis factor receptor-associated factor; MKP: MAPK phosphatase; TAK: Transforming growth factor-activated kinase; KLC: Kinesin light chain; DAXX: Death domain-associated protein.
